MNXR137599: trehalose-monomycolate-synthesis

Reaction: trans-cyclopropane-keto-meroacid-1-mycolate-ppm (MNXM13100) + alpha,alpha-trehalose 6-phosphate (MNXM448) = trans-keto-1-trehalose-monomyclolate-phosphate (MNXM13142) + Polyprenyl-mannose (MNXM2417)
Not balanced or not checked.
Compounds:
- trans-cyclopropane-keto-meroacid-1-mycolate-ppm (MNXM13100; seedM:cpd16983)
- alpha,alpha-trehalose 6-phosphate (MNXM448; chebi:58429), C12H21O14P, charge -2, SMILES O=P([O-])([O-])OC[C@H]1O[C@H](O[C@H]2O[C@H](CO)[C@@H](O)[C@H](O)[C@H]2O)[C@H](O)[C@@H](O)[C@@H]1O
- trans-keto-1-trehalose-monomyclolate-phosphate (MNXM13142; seedM:cpd16985)
- Polyprenyl-mannose (MNXM2417; seedM:cpd16973)

The same reaction in each source database:
- ModelSEED rxn13558 (trehalose-monomycolate-synthesis; TMMS5): H+ + Trehalose 6-phosphate + trans-cyclopropane-keto-meroacid-1-mycolate-ppm = Polyprenyl-mannose + trans-keto-1-trehalose-monomyclolate-phosphate
